Ret-Gfra1-Gdnf complex
Mus musculus, CORUM

Functions: nervous system development
Purification: x-ray crystallography
Reference: PMID 19478429

Subunits (3):
- Gdnf (glial cell line derived neurotrophic factor): Glial cell line-derived neurotrophic factor
- Ret (ret proto-oncogene): Proto-oncogene tyrosine-protein kinase receptor Ret
- Gfra1 (glial cell line derived neurotrophic factor family receptor alpha 1): GDNF family receptor alpha-1
